Pathway: UMP biosynthesis via de novo pathway
Organism: Homo sapiens (Human)

Class: Pyrimidine metabolism

Sub-pathway: (S)-dihydroorotate from bicarbonate
Step 1 of 3: Multifunctional protein CAD, gene CAD, UniProt P27708, EC 6.3.5.5, 3.5.1.2, 6.3.4.16, 2.1.3.2, 3.5.2.3
  hydrogencarbonate + L-glutamine + 2 ATP + H2O = carbamoyl phosphate + L-glutamate + 2 ADP + phosphate + 2 H(+) [RHEA:18633] PMID:24332717
  L-glutamine + H2O = L-glutamate + NH4(+) [RHEA:15889]
  hydrogencarbonate + NH4(+) + 2 ATP = carbamoyl phosphate + 2 ADP + phosphate + 2 H(+) [RHEA:18029]
  carbamoyl phosphate + L-aspartate = N-carbamoyl-L-aspartate + phosphate + H(+) [RHEA:20013] PMID:24332717
  (S)-dihydroorotate + H2O = N-carbamoyl-L-aspartate + H(+) [RHEA:24296] PMID:24332717
  Cofactors: Zn(2+), Mg(2+), Mn(2+)
  Regulation: Allosterically regulated and controlled by phosphorylation. 5-phosphoribose 1-diphosphate (PRPP) is an activator while UMP and UTP are inhibitors of the CPSase reaction.
  Location: Cytoplasm. Nucleus
  Evidence for the pathway: experimental (PMID:24332717)
Step 2 of 3: Multifunctional protein CAD, gene CAD, UniProt P27708, EC 6.3.5.5, 3.5.1.2, 6.3.4.16, 2.1.3.2, 3.5.2.3
  hydrogencarbonate + L-glutamine + 2 ATP + H2O = carbamoyl phosphate + L-glutamate + 2 ADP + phosphate + 2 H(+) [RHEA:18633] PMID:24332717
  L-glutamine + H2O = L-glutamate + NH4(+) [RHEA:15889]
  hydrogencarbonate + NH4(+) + 2 ATP = carbamoyl phosphate + 2 ADP + phosphate + 2 H(+) [RHEA:18029]
  carbamoyl phosphate + L-aspartate = N-carbamoyl-L-aspartate + phosphate + H(+) [RHEA:20013] PMID:24332717
  (S)-dihydroorotate + H2O = N-carbamoyl-L-aspartate + H(+) [RHEA:24296] PMID:24332717
  Cofactors: Zn(2+), Mg(2+), Mn(2+)
  Regulation: Allosterically regulated and controlled by phosphorylation. 5-phosphoribose 1-diphosphate (PRPP) is an activator while UMP and UTP are inhibitors of the CPSase reaction.
  Location: Cytoplasm. Nucleus
  Function: Multifunctional protein that encodes the first 3 enzymatic activities of the de novo pyrimidine pathway: carbamoylphosphate synthetase (CPSase; EC 6.3.5.5), aspartate transcarbamylase (ATCase; EC 2.1.3.2) and dihydroorotase (DHOase; EC 3.5.2.3). The CPSase-function is accomplished in 2 steps, by a glutamine-dependent amidotransferase activity (GATase) that binds and cleaves glutamine to produce ammonia, followed by an ammonium-dependent carbamoyl phosphate synthetase, which reacts with the ammonia, hydrogencarbonate and ATP to form carbamoyl phosphate. The endogenously produced carbamoyl phosphate is sequestered and channeled to the ATCase active site. ATCase then catalyzes the formation of carbamoyl-L-aspartate from L-aspartate and carbamoyl phosphate. In the last step, DHOase catalyzes the cyclization of carbamoyl aspartate to dihydroorotate.
  Evidence for the pathway: experimental (PMID:24332717)
Step 3 of 3: Multifunctional protein CAD, gene CAD, UniProt P27708, EC 6.3.5.5, 3.5.1.2, 6.3.4.16, 2.1.3.2, 3.5.2.3
  hydrogencarbonate + L-glutamine + 2 ATP + H2O = carbamoyl phosphate + L-glutamate + 2 ADP + phosphate + 2 H(+) [RHEA:18633] PMID:24332717
  L-glutamine + H2O = L-glutamate + NH4(+) [RHEA:15889]
  hydrogencarbonate + NH4(+) + 2 ATP = carbamoyl phosphate + 2 ADP + phosphate + 2 H(+) [RHEA:18029]
  carbamoyl phosphate + L-aspartate = N-carbamoyl-L-aspartate + phosphate + H(+) [RHEA:20013] PMID:24332717
  (S)-dihydroorotate + H2O = N-carbamoyl-L-aspartate + H(+) [RHEA:24296] PMID:24332717
  Cofactors: Zn(2+), Mg(2+), Mn(2+)
  Regulation: Allosterically regulated and controlled by phosphorylation. 5-phosphoribose 1-diphosphate (PRPP) is an activator while UMP and UTP are inhibitors of the CPSase reaction.
  Location: Cytoplasm. Nucleus
  Function: Multifunctional protein that encodes the first 3 enzymatic activities of the de novo pyrimidine pathway: carbamoylphosphate synthetase (CPSase; EC 6.3.5.5), aspartate transcarbamylase (ATCase; EC 2.1.3.2) and dihydroorotase (DHOase; EC 3.5.2.3). The CPSase-function is accomplished in 2 steps, by a glutamine-dependent amidotransferase activity (GATase) that binds and cleaves glutamine to produce ammonia, followed by an ammonium-dependent carbamoyl phosphate synthetase, which reacts with the ammonia, hydrogencarbonate and ATP to form carbamoyl phosphate. The endogenously produced carbamoyl phosphate is sequestered and channeled to the ATCase active site. ATCase then catalyzes the formation of carbamoyl-L-aspartate from L-aspartate and carbamoyl phosphate. In the last step, DHOase catalyzes the cyclization of carbamoyl aspartate to dihydroorotate.
  Evidence for the pathway: experimental (PMID:24332717)

Sub-pathway: orotate from (S)-dihydroorotate (quinone route)
Step 1 of 1: Dihydroorotate dehydrogenase (quinone), mitochondrial, gene DHODH, UniProt Q02127, EC 1.3.5.2
  (S)-dihydroorotate + a quinone => orotate + a quinol [RHEA:30187] PMID:8925840
  ubiquinone-10 + (S)-dihydroorotate => ubiquinol-10 + orotate [RHEA:87711] PMID:8925840
  Cofactors: FMN
  Location: Mitochondrion inner membrane; Single-pass membrane protein

Sub-pathway: UMP from orotate
Step 1 of 2: Uridine 5'-monophosphate synthase, gene UMPS, UniProt P11172, EC 2.4.2.10, 4.1.1.23
  orotate + 5-phospho-alpha-D-ribose 1-diphosphate => orotidine 5'-phosphate + diphosphate [RHEA:10380] PMID:9042911
  orotidine 5'-phosphate + H(+) => UMP + CO2 [RHEA:11596] PMID:18184586, PMID:9042911
  Function: Bifunctional enzyme catalyzing the last two steps of de novo pyrimidine biosynthesis, orotate phosphoribosyltransferase (OPRT), which converts orotate to orotidine-5'-monophosphate (OMP), and orotidine-5'-monophosphate decarboxylase (ODC), the terminal enzymatic reaction that decarboxylates OMP to uridine monophosphate (UMP).
  Evidence for the pathway: experimental (PMID:9042911)
Step 2 of 2: Uridine 5'-monophosphate synthase, gene UMPS, UniProt P11172, EC 2.4.2.10, 4.1.1.23
  orotate + 5-phospho-alpha-D-ribose 1-diphosphate => orotidine 5'-phosphate + diphosphate [RHEA:10380] PMID:9042911
  orotidine 5'-phosphate + H(+) => UMP + CO2 [RHEA:11596] PMID:18184586, PMID:9042911
  Function: Bifunctional enzyme catalyzing the last two steps of de novo pyrimidine biosynthesis, orotate phosphoribosyltransferase (OPRT), which converts orotate to orotidine-5'-monophosphate (OMP), and orotidine-5'-monophosphate decarboxylase (ODC), the terminal enzymatic reaction that decarboxylates OMP to uridine monophosphate (UMP).
  Evidence for the pathway: experimental (PMID:9042911)
